Curated chemical-gene interactions, Comparative Toxicogenomics Database
Organism: Mus musculus

Effects on cell and tissue processes:
- the compound analog results in decreased cell population proliferation, in Breast, Cell Line, Tumor (PMID 22077347)

Compound: methylumbelliferyl-alpha-D-mannopyranoside (MeSH C008512)
